Fur regulon
Pelobacter carbinolicus str. DSM 2380, RegPrecise 3

Biological process: Iron homeostasis
Effector: Iron ion, (Fe2+)
Regulator family: FUR
Regulator locus tag: Pcar_1952
Regulog: Fur - Desulfuromonadales
Regulator type: Transcription factor
Regulation mode: repressor (activator)
Size: 8 genes in 4 operons
Method: comparative genomics reconstruction; positions are relative to the first gene's start codon

Regulated operons:
Operon fur-feoB1-Gura_3000-ideR
  Site: TTGATATTCAATTTCAC at -27 (score 5.2)
  fur (Pcar_1952): Ferric uptake regulation protein FUR
  feoB1 (Pcar_1951): Ferrous iron transport protein B
  Gura_3000 (Pcar_3335): hypothetical protein
  ideR (Pcar_1950): iron (metal) dependent repressor, DtxR family
Operon feoA-feoB
  Sites: TTGAAAACGATAGTCAA at -132 (score 5.1); ATGAAATTCGTTTTCAA at -77 (score 5.6)
  feoA (Pcar_0883): Ferrous iron transport protein A
  feoB (Pcar_0882): Ferrous iron transport protein B
Operon Gmet_2833
  Site: TTGAAAACGAAAGTCAA at -45 (score 4.9)
  Gmet_2833 (Pcar_0068): hypothetical protein
Operon PF10087
  Site: TTGAAAACGGTTTTCAT at -115 (score 5.4)
  PF10087 (Pcar_1337): hypothetical protein
